Pccb (MGI:MGI:1914154)
Organism: Mus musculus
Type: Gene Ontology causal activity model

Annotated activities:
- Pccb has propionyl-CoA carboxylase activity [PMID 11245989]
Other statements:
- Pccb (located in mitochondrion (part of brain)) [PMID 14651853]
- Pccb (located in mitochondrion (part of heart)) [PMID 14651853]
- Pccb (located in mitochondrion (part of liver)) [PMID 14651853]
- Pccb (located in mitochondrion (part of metanephros)) [PMID 14651853]
- Pccb (located in mitochondrion) [PMID 18614015]